Reaction: NADH (MNXM10) + dehydroabietadienal (MNXM734770) = eicosan-1-ol (MNXM32770) + NAD(+) (MNXM8)
Not balanced or not checked.
Compounds:
- NADH (MNXM10; chebi:57945), C21H27N7O14P2, charge -2, SMILES NC(=O)C1=CN([C@@H]2O[C@H](COP(=O)([O-])OP(=O)([O-])OC[C@H]3O[C@@H](N4C=NC5=C4N=CN=C5N)[C@H](O)[C@@H]3O)[C@@H](O)[C@H]2O)C=CC1
- dehydroabietadienal (MNXM734770; metacycM:CPD-8724), C20H28O, charge 0, SMILES CC(C)C1=CC=C2C(=C1)CCC1[C@](C)(C=O)CCC[C@]21C
- eicosan-1-ol (MNXM32770; chebi:75627), C20H42O, charge 0, SMILES CCCCCCCCCCCCCCCCCCCCO
- NAD(+) (MNXM8; chebi:57540), C21H26N7O14P2, charge -1, SMILES NC(=O)C1=CC=C[N+]([C@@H]2O[C@H](COP(=O)([O-])OP(=O)([O-])OC[C@H]3O[C@@H](N4C=NC5=C4N=CN=C5N)[C@H](O)[C@@H]3O)[C@@H](O)[C@H]2O)=C1

The same reaction in each source database:
- ModelSEED: NAD + 1-eicosanol = NADH + 13 H+ + dehydroabietadienal

Names: alcohol dehydrogenase [NAD(P)+]; ALCOHOL-DEHYDROGENASE-NADP+-RXN.c.metaexp.CPD-7869_CPD-8724_NAD_NADH; alcohol dehydrogenase [NAD(P)]; alcohol:NAD(P)+ oxidoreductase; aldehyde reductase (NADPH/NADH); retinal reductase; alcohol dehydrogenase [NAD(P)(+)]
EC numbers: 1.1.1.71 (alcohol dehydrogenase [NAD(P)(+)])
Source identifiers: ModelSEED rxn36114
MetaNetX MNXR181443
